PLRG1: innate immunity interactions
Curated in InnateDB. Organism: Homo sapiens.

- BMI1 interacts with PLRG1 (physical association). coimmunoprecipitation, epithelial cell, prostate gland, PMID 24457600; affinity chromatography technology, PMID 24457600
- SUZ12 interacts with PLRG1 (physical association). anti bait coimmunoprecipitation, epithelial cell, prostate gland, PMID 24457600; affinity chromatography technology, PMID 24457600